Schematic diagram shows how Ca cycling proteins and other regulatory parameters affect Ca alternans via the common pathway of the 3R’s
Calcium Alternans in Cardiac Myocytes: Order From Disorder. Zhilin Qu, et al. J Mol Cell Cardiol. ;58:100-109. PMC3570622, Figure 5
